Candidate Homo sapiens genes, from OCR of the figure and alias matching: FGFR1, NPTX2, NRP2, NPPC

Caption: The synthetic pathway for the RAFT polymerization of MAC2NP2 using CPDB as the transferring agent followed by the hydrolysis of phosphonate into phosphonic acid groups.
Paper: Synthesis and Aqueous Solution Properties of an Amino Bisphosphonate Methacrylate Homopolymer via RAFT Polymerization. Panagiotis G. Falireas, et al. Polymers (Basel). 2018 Jul;10(7):711. PMC6404032, F1
Pathway figure: The synthetic pathway for the RAFT polymerization of MAC2NP2 using CPDB as the transferring agent followed by the hydrolysis of phosphonate into phosphonic acid groups
